1-(methylsulfanyl)xylulose 5-phosphate (cpd33255) in ModelSEED biochemistry

formula C6H11O7PS, charge -2, mass 258.182; SMILES CSCC(=O)[C@@H](O)[C@H](O)COP(=O)([O-])[O-]; InChIKey JQZPXWYLEQDBGH-XINAWCOVSA-L

Synonyms: 1-(methylsulfanyl)-1-deoxyxylulose 5-phosphate; 1-(methylthio)xylulose 5-phosphate; S-methyl-1-thio-D-xylulose 5-phosphate; MTXu 5-P; MTXu-5P

MetaCyc CPD-15020; ChEBI 141466

Formed in:
- methylthioribulose-1-phosphate <=> 1-(methylsulfanyl)xylulose 5-phosphate (rxn40719, EC 5.3.3.-)
Consumed in:
- Donor-H2 + 1-(methylsulfanyl)xylulose 5-phosphate <=> MTTL + 1-deoxy-D-xylulose5-phosphate + Acceptor (rxn47044)
- GSH + 1-(methylsulfanyl)xylulose 5-phosphate <=> 1-deoxy-D-xylulose5-phosphate + S-(methylsulfanyl)glutathione (rxn54215)
- 2 H+ + Donor-H2 + 1-(methylsulfanyl)xylulose 5-phosphate <=> MTTL + 1-deoxy-D-xylulose5-phosphate + Sulfur-Acceptors (rxn54219)